Reaction: Heptosyl-glucosyl-heptosyl-heptosyl-kdo2-lipidA (glucosediamine) (MNXM147480) [side 1] + H(+) (MNXM1) [side 2] + ADP (MNXM40333) [side 2] + phosphate (MNXM9) [side 2] = Heptosyl-glucosyl-heptosyl-heptosyl-kdo2-lipidA (glucosediamine) (MNXM147480) [side 2] + ATP (MNXM3) [side 2] + H2O (WATER) [side 2]
Mass and charge balanced. Transport between compartments.
Compounds:
- Heptosyl-glucosyl-heptosyl-heptosyl-kdo2-lipidA (glucosediamine) (MNXM147480; biggM:hghhlipan)
- H(+) (MNXM1; mnx:PROTON), H, charge 1, SMILES [H+]
- ADP (MNXM40333; chebi:456216), C10H12N5O10P2, charge -3, SMILES NC1=NC=NC2=C1N=CN2[C@@H]1O[C@H](COP(=O)([O-])OP(=O)([O-])[O-])[C@@H](O)[C@H]1O
- phosphate (MNXM9; chebi:43474), HO4P, charge -2, SMILES [H]OP(=O)([O-])[O-]
- ATP (MNXM3; chebi:30616), C10H12N5O13P3, charge -4, SMILES NC1=NC=NC2=C1N=CN2[C@@H]1O[C@H](COP(=O)([O-])OP(=O)([O-])OP(=O)([O-])[O-])[C@@H](O)[C@H]1O
- H2O (WATER; mnx:WATER), H2O, charge 0, SMILES [H]O[H]

The same reaction in each source database:
- BiGG: ADP C10H12N5O10P2 [cytosol] + H+ [cytosol] + Phosphate [cytosol] + Heptosyl-glucosyl-heptosyl-heptosyl-kdo2-lipidA (glucosediamine) [periplasm] = ATP C10H12N5O13P3 [cytosol] + H2O H2O [cytosol] + Heptosyl-glucosyl-heptosyl-heptosyl-kdo2-lipidA (glucosediamine) [cytosol]

Names: Geobacter metallireucens modelified lipid A transport via ABC system (periplasm)

Source identifiers: BiGG GM2LIPAabcpp
MetaNetX MNXR100375
